# Cdk5rap2 (CDK5 regulatory subunit associated protein 2)

Organism: Mus musculus
Source: PhosphoSitePlus regulatory sites

Modified sites with a known effect (1):
- S608 phosphorylation: KALQEQLsEIRSREE | process: cell cycle regulation | note: PLK1-dependent CDK5RAP2 phosphorylation at S608 leads to increased chromosome instability through the formation of lagging chromosomes and formation of micronuclei. | PMID 29282278

Protein type: Cytoskeletal
UniProt: Q8K389
